PRP16 (SGD:S000001794)
GO-CAM causal activity model. Organism: Saccharomyces cerevisiae S288C.

Annotated activities:
- PRP16 has ATP-dependent activity, acting on RNA [direct assay: PMID 1825134]
- PRP16 acts in generation of catalytic spliceosome for second transesterification step [mutant phenotype: PMID 1825134]
- PRP16 acts in snRNA metabolic process [mutant phenotype: PMID 19458033]
- PRP16 acts in snRNA modification [mutant phenotype: PMID 19458033]
- PRP16 acts in RNA exon ligation [direct assay: PMID 23685439]
Other statements:
- PRP16 (contributes to second spliceosomal transesterification activity) [mutant phenotype: PMID 1825134]
- PRP16 (part of U2-type catalytic step 2 spliceosome) [direct assay: PMID 1825134]